Transcription factor: Hoxa5 (homeobox A5)
Species: Mus musculus
Database: TRRUST v2
Content: regulatory links found by sentence-based text mining and checked by hand

Activated targets (2):
- Igfbp1 (insulin-like growth factor binding protein 1): PMID 12163409
- Trp53 (transformation related protein 53): PMID 20042682

Targets, direction not stated (1):
- Th (tyrosine hydroxylase): PMID 12670698
